ODF2L (outer dense fiber of sperm tails 2-like)
Signalling relations curated in SPIKE. Organism: Homo sapiens.

Upstream: MYC inhibits (-) ODF2L by transcription regulation. MYC putative target genes [Zeller 2006, PMID 17093053]
Interacts with: CEP126 (Y2H) [PMID 16169070, 17145710]; PIPOX (Y2H) [PMID 16169070, 17145710]; PRSS23 (Y2H) [PMID 16169070, 17145710]; ERBB3 (Y2H) [PMID 16169070, 17145710]